A human disease entry

Genes:
  CPN1 (carboxypeptidase N subunit 1)

The disease described above: Carboxypeptidase N deficiency
KEGG disease H01136
Category: Immune system disease

Carboxypeptidase N (CPN) is a plasma zinc metalloprotease that inactivates C3a, C4a, C5a, bradykinin, kalladin, and fibrinopeptides. CPN has been implicated as a major regulator of inflammation. Although deficiency of CPN produces a severe allergic syndrome, there are no reported cases of complete deficiency of CPN in humans. There are a few documented cases of partial CPN deficiency. Patients present some combination of angioedema or chronic urticaria, as well as hay fever or asthma. It has been reported that mutations in CPN1, which encodes the catalytic subunit of CPN, cause CPN deficiency.

Classification:
  Human diseases in ICD-11 classification > 04 Diseases of the immune system > Primary immunodeficiencies > 4A00  Primary immunodeficiencies due to disorders of innate immunity

Cross-references:
  ICD-11: 4A00.1Y
  MeSH: C562876
  OMIM: 212070

References:
  Mueller-Ortiz SL et al. Targeted disruption of the gene encoding the murine small subunit of carboxypeptidase N (CPN1) causes susceptibility to C5a anaphylatoxin-mediated shock. J Immunol 182:6533-9 (2009) doi:10.4049/jimmunol.0804207
  Cao H and Hegele RA. DNA polymorphism and mutations in CPN1, including the genomic basis of carboxypeptidase N deficiency. J Hum Genet 48:20-2 (2003) doi:10.1007/s100380300003
